Acetaminophen and oxycodone hydrochloride
KEGG drug D02153
Also called: Percocet (TN); Roxicet 5/500 (TN); Tylox (TN)

Properties
  Component: Oxycodone hydrochloride, Acetaminophen

Efficacy
  Analgesic

Products
  ENDOCET (Bryant Ranch Prepack), ENDOCET (Bryant Ranch Prepack), ENDOCET (Bryant Ranch Prepack), ENDOCET (Bryant Ranch Prepack), ENDOCET (Bryant Ranch Prepack), ENDOCET (Bryant Ranch Prepack), ENDOCET (Par Health USA), ENDOCET (Redpharm Drug), NALOCET (Forte Bio-Pharma LLC), OXYCODONE AND ACETAMINOPHEN (Alvogen), OXYCODONE AND ACETAMINOPHEN (American Health Packaging), OXYCODONE AND ACETAMINOPHEN (American Health Packaging), OXYCODONE AND ACETAMINOPHEN (Amneal Pharmaceuticals LLC), OXYCODONE AND ACETAMINOPHEN (Amneal Pharmaceuticals of New York LLC), OXYCODONE AND ACETAMINOPHEN (Amneal Pharmaceuticals of New York LLC), OXYCODONE AND ACETAMINOPHEN (Asclemed USA), OXYCODONE AND ACETAMINOPHEN (Asclemed USA), OXYCODONE AND ACETAMINOPHEN (Asclemed USA), OXYCODONE AND ACETAMINOPHEN (Asclemed USA), OXYCODONE AND ACETAMINOPHEN (Aurolife Pharma), OXYCODONE AND ACETAMINOPHEN (AvPAK), OXYCODONE AND ACETAMINOPHEN (Bryant Ranch Prepack), OXYCODONE AND ACETAMINOPHEN (Bryant Ranch Prepack), OXYCODONE AND ACETAMINOPHEN (Bryant Ranch Prepack), OXYCODONE AND ACETAMINOPHEN (Bryant Ranch Prepack), OXYCODONE AND ACETAMINOPHEN (Bryant Ranch Prepack), OXYCODONE AND ACETAMINOPHEN (Bryant Ranch Prepack), OXYCODONE AND ACETAMINOPHEN (Bryant Ranch Prepack), OXYCODONE AND ACETAMINOPHEN (Bryant Ranch Prepack), OXYCODONE AND ACETAMINOPHEN (Bryant Ranch Prepack), OXYCODONE AND ACETAMINOPHEN (Bryant Ranch Prepack), OXYCODONE AND ACETAMINOPHEN (Bryant Ranch Prepack), OXYCODONE AND ACETAMINOPHEN (Bryant Ranch Prepack), OXYCODONE AND ACETAMINOPHEN (Bryant Ranch Prepack), OXYCODONE AND ACETAMINOPHEN (Bryant Ranch Prepack), OXYCODONE AND ACETAMINOPHEN (Bryant Ranch Prepack), OXYCODONE AND ACETAMINOPHEN (Bryant Ranch Prepack), OXYCODONE AND ACETAMINOPHEN (Bryant Ranch Prepack), OXYCODONE AND ACETAMINOPHEN (Bryant Ranch Prepack), OXYCODONE AND ACETAMINOPHEN (Bryant Ranch Prepack), OXYCODONE AND ACETAMINOPHEN (Bryant Ranch Prepack), OXYCODONE AND ACETAMINOPHEN (Bryant Ranch Prepack), OXYCODONE AND ACETAMINOPHEN (Camber Pharmaceuticals), OXYCODONE AND ACETAMINOPHEN (Camber Pharmaceuticals), OXYCODONE AND ACETAMINOPHEN (Direct_Rx), OXYCODONE AND ACETAMINOPHEN (Direct_Rx), OXYCODONE AND ACETAMINOPHEN (Epic Pharma), OXYCODONE AND ACETAMINOPHEN (Eywa Pharma), OXYCODONE AND ACETAMINOPHEN (FH2 Pharma LLC), OXYCODONE AND ACETAMINOPHEN (Granules Pharmaceuticals), OXYCODONE AND ACETAMINOPHEN (KVK-Tech), OXYCODONE AND ACETAMINOPHEN (KVK-Tech), OXYCODONE AND ACETAMINOPHEN (Lupin Pharmaceuticals), OXYCODONE AND ACETAMINOPHEN (Major Pharmaceuticals), OXYCODONE AND ACETAMINOPHEN (NuCare Pharmaceuticals), OXYCODONE AND ACETAMINOPHEN (NuCare Pharmaceuticals), OXYCODONE AND ACETAMINOPHEN (NuCare Pharmaceuticals), OXYCODONE AND ACETAMINOPHEN (Proficient Rx LP), OXYCODONE AND ACETAMINOPHEN (Proficient Rx LP), OXYCODONE AND ACETAMINOPHEN (Proficient Rx LP), OXYCODONE AND ACETAMINOPHEN (Proficient Rx LP), OXYCODONE AND ACETAMINOPHEN (Proficient Rx LP), OXYCODONE AND ACETAMINOPHEN (Proficient Rx LP), OXYCODONE AND ACETAMINOPHEN (Proficient Rx LP), OXYCODONE AND ACETAMINOPHEN (Proficient Rx LP), OXYCODONE AND ACETAMINOPHEN (Quality Care Products), OXYCODONE AND ACETAMINOPHEN (Quality Care Products), OXYCODONE AND ACETAMINOPHEN (Quality Care products LLC), OXYCODONE AND ACETAMINOPHEN (RedPharm Drug), OXYCODONE AND ACETAMINOPHEN (RedPharm Drug), OXYCODONE AND ACETAMINOPHEN (RedPharm Drug), OXYCODONE AND ACETAMINOPHEN (RedPharm Drug), OXYCODONE AND ACETAMINOPHEN (RedPharm Drug), OXYCODONE AND ACETAMINOPHEN (Redpharm Drug), OXYCODONE AND ACETAMINOPHEN (Redpharm drug), OXYCODONE AND ACETAMINOPHEN (Rhodes Pharmaceuticals L.P.), OXYCODONE AND ACETAMINOPHEN (ST. MARY'S MEDICAL PARK PHARMACY), OXYCODONE AND ACETAMINOPHEN (ST. MARY'S MEDICAL PARK PHARMACY), OXYCODONE AND ACETAMINOPHEN (ST. MARY'S MEDICAL PARK PHARMACY), OXYCODONE AND ACETAMINOPHEN (SpecGx LLC), OXYCODONE AND ACETAMINOPHEN (XLCare Pharmaceuticals), OXYCODONE HYDROCHLORIDE AND ACETAMINOPHEN (Elite Laboratories), OXYCODONE HYDROCHLORIDE AND ACETAMINOPHEN (FH2 Pharma LLC), OXYCODONE HYDROCHLORIDE AND ACETAMINOPHEN (Nostrum Laboratories), OXYCODONE/APAP (Direct_Rx), PERCOCET (Endo USA), PROLATE (Forte Bio-Pharma LLC), PROLATE (Forte Bio-Pharma LLC)

Classification
  USP drug classification > Analgesics > Analgesics Combinations > Acetaminophen/ Oxycodone Hydrochloride

Comment
  Product: D02153<US>

Cross-references
  PubChem: 7849214
